Equation: 3 isopentenyl diphosphate + (2E,6E)-farnesyl diphosphate = all-trans-hexaprenyl diphosphate + 3 diphosphate
Left side:
- 3 x isopentenyl diphosphate [isopentenyl diphosphate(3−)]: CHEBI:128769; formula C5H9O7P2, charge -3; SMILES C=C(C)CCOP(=O)([O-])OP(=O)([O-])[O-]
- (2E,6E)-farnesyl diphosphate [2-trans,6-trans-farnesyl diphosphate(3−)]: CHEBI:175763; formula C15H25O7P2, charge -3; SMILES CC(C)=CCC/C(C)=C/CC/C(C)=C/COP(=O)([O-])OP(=O)([O-])[O-]
Right side:
- all-trans-hexaprenyl diphosphate [all-trans-hexaprenyl diphosphate(3−)]: CHEBI:58179; formula C30H49O7P2, charge -3; SMILES CC(C)=CCC/C(C)=C/CC/C(C)=C/CC/C(C)=C/CC/C(C)=C/CC/C(C)=C/COP(=O)([O-])OP(=O)([O-])[O-]
- 3 x diphosphate [diphosphate(3−)]: CHEBI:33019; formula HO7P2, charge -3; SMILES O=P([O-])([O-])OP(=O)([O-])O
Reaction SMILES (left to right): C=C(C)CCOP(=O)([O-])OP(=O)([O-])[O-].C=C(C)CCOP(=O)([O-])OP(=O)([O-])[O-].C=C(C)CCOP(=O)([O-])OP(=O)([O-])[O-].CC(C)=CCC/C(C)=C/CC/C(C)=C/COP(=O)([O-])OP(=O)([O-])[O-]>>CC(C)=CCC/C(C)=C/CC/C(C)=C/CC/C(C)=C/CC/C(C)=C/CC/C(C)=C/COP(=O)([O-])OP(=O)([O-])[O-].O=P([O-])([O-])OP(=O)([O-])O.O=P([O-])([O-])OP(=O)([O-])O.O=P([O-])([O-])OP(=O)([O-])O
Status: approved, chemically balanced.

Enzymes curated in Swiss-Prot (2 proteins, 1 organisms):
- Micrococcus luteus (Micrococcus lysodeikticus): hexs-a (O66127; experimental; PMID:9515931); hexs-b (O66129; experimental; PMID:9515931)

Literature: PMID:18540885, PMID:9515931, PMID:11514159, PMID:1740455

Enzyme classification: EC 2.5.1.83, hexaprenyl-diphosphate synthase [(2E,6E)-farnesyl-diphosphate specific]
Gene Ontology function: GO:0036423 hexaprenyl-diphosphate synthase ((2E,6E)-farnesyl-diphosphate specific) activity
Cross-references: KEGG R09245; MetaCyc TRANS-PENTAPRENYLTRANSFERASE-RXN
Rhea entry RHEA:27559.
